aluminum phosphide
Oryctolagus cuniculus, Comparative Toxicogenomics Database, MeSH C001864

Aluminum phosphide results in increased expression of protein:
- NOS2, TNNI3 (PMID 34665895)

Interactions in context:
- [Trimetazidine co-treated with Acetylcysteine co-treated with Ascorbic Acid co-treated with Insulin] inhibits the reaction [aluminum phosphide results in increased expression of NOS2 protein] (PMID 34665895)

Effects on cell and tissue processes:
- aluminum phosphide affects collagen fibril organization, in Heart (PMID 34665895)
- aluminum phosphide results in increased collagen fibril organization, in Liver (PMID 34665895)
- [Trimetazidine co-treated with Acetylcysteine co-treated with Ascorbic Acid co-treated with Insulin] inhibits the reaction [aluminum phosphide results in increased collagen fibril organization], in Liver (PMID 34665895)
- [Trimetazidine co-treated with Acetylcysteine co-treated with Ascorbic Acid co-treated with Insulin] inhibits the reaction [aluminum phosphide results in increased collagen fibril organization], in Heart (PMID 34665895)
- aluminum phosphide affects regulation of heart rate, in Cardiovascular System (PMID 34665895)
- [Trimetazidine co-treated with Acetylcysteine co-treated with Ascorbic Acid co-treated with Insulin] inhibits the reaction [aluminum phosphide affects regulation of heart rate], in Cardiovascular System (PMID 34665895)
